Ortholog: LysR family transcriptional regulator, pca operon transcriptional activator
KEGG ortholog K02623
Symbol: pcaQ

Functional classification
  KEGG Orthology (KO) > Brite Hierarchies > Protein families: genetic information processing > Transcription factors
  Transcription factors > Prokaryotic type > Helix-turn-helix > LysR family

Genes in model organisms
  Pseudomonas aeruginosa PAO1: pcaQ

Cross-references
  COG: COG0583
